MNXR172390: reaction in the MetaNetX namespace

Reaction: adefovir (MNXM40256) [side 1] = adefovir (MNXM40256) [side 2]
Mass and charge balanced. Transport between compartments.
Compounds:
- adefovir (MNXM40256; chebi:2469), C8H12N5O4P, charge 0, SMILES NC1=NC=NC2=C1N=CN2CCOCP(=O)(O)O

The same reaction in each source database:
- SABIO-RK 14536: Adefovir [inside] <=> Adefovir [outside]
